Cld1p (UniProt N1P9W4) (part 9 of 13)

Organism: Saccharomyces cerevisiae S288C

Metabolites
CL(14:0/14:1(11Z)/20:0/24:1(11Z)); CL(14:0/14:1(11Z)/20:0/24:1(9Z)); CL(14:0/14:1(11Z)/20:1(11Z)/20:1(11Z)); CL(14:0/14:1(11Z)/20:1(11Z)/20:1(13Z)); CL(14:0/14:1(11Z)/20:1(11Z)/22:0); CL(14:0/14:1(11Z)/20:1(11Z)/22:1(11Z)); CL(14:0/14:1(11Z)/20:1(11Z)/22:1(9Z)); CL(14:0/14:1(11Z)/20:1(11Z)/24:0); CL(14:0/14:1(11Z)/20:1(11Z)/24:1(11Z)); CL(14:0/14:1(11Z)/20:1(11Z)/24:1(9Z)); CL(14:0/14:1(11Z)/20:1(13Z)/20:1(11Z)); CL(14:0/14:1(11Z)/20:1(13Z)/20:1(13Z)); CL(14:0/14:1(11Z)/20:1(13Z)/22:0); CL(14:0/14:1(11Z)/20:1(13Z)/22:1(11Z)); CL(14:0/14:1(11Z)/20:1(13Z)/22:1(9Z)); CL(14:0/14:1(11Z)/20:1(13Z)/24:0); CL(14:0/14:1(11Z)/20:1(13Z)/24:1(11Z)); CL(14:0/14:1(11Z)/20:1(13Z)/24:1(9Z)); CL(14:0/14:1(11Z)/22:0/22:0); CL(14:0/14:1(11Z)/22:0/22:1(11Z)); CL(14:0/14:1(11Z)/22:0/22:1(9Z)); CL(14:0/14:1(11Z)/22:1(11Z)/22:1(11Z)); CL(14:0/14:1(11Z)/22:1(11Z)/22:1(9Z)); CL(14:0/14:1(11Z)/22:1(9Z)/22:1(11Z)); CL(14:0/14:1(11Z)/22:1(9Z)/22:1(9Z)); CL(14:0/14:1(9Z)/14:1(11Z)/18:0); CL(14:0/14:1(9Z)/14:1(11Z)/18:1(11Z)); CL(14:0/14:1(9Z)/14:1(11Z)/18:1(9Z)); CL(14:0/14:1(9Z)/14:1(11Z)/20:0); CL(14:0/14:1(9Z)/14:1(11Z)/20:1(11Z)); CL(14:0/14:1(9Z)/14:1(11Z)/20:1(13Z)); CL(14:0/14:1(9Z)/14:1(11Z)/22:0); CL(14:0/14:1(9Z)/14:1(11Z)/22:1(11Z)); CL(14:0/14:1(9Z)/14:1(11Z)/22:1(9Z)); CL(14:0/14:1(9Z)/14:1(11Z)/24:0); CL(14:0/14:1(9Z)/14:1(11Z)/24:1(11Z)); CL(14:0/14:1(9Z)/14:1(11Z)/24:1(9Z)); CL(14:0/14:1(9Z)/14:1(11Z)/26:0); CL(14:0/14:1(9Z)/14:1(11Z)/26:1(11Z)); CL(14:0/14:1(9Z)/14:1(11Z)/26:1(9Z)); CL(14:0/14:1(9Z)/14:1(11Z)/28:0); CL(14:0/14:1(9Z)/14:1(11Z)/28:1(11Z)); CL(14:0/14:1(9Z)/14:1(11Z)/28:1(9Z)); CL(14:0/14:1(9Z)/14:1(11Z)/30:0); CL(14:0/14:1(9Z)/14:1(9Z)/18:0); CL(14:0/14:1(9Z)/14:1(9Z)/18:1(11Z)); CL(14:0/14:1(9Z)/14:1(9Z)/18:1(9Z)); CL(14:0/14:1(9Z)/14:1(9Z)/20:0); CL(14:0/14:1(9Z)/14:1(9Z)/20:1(11Z)); CL(14:0/14:1(9Z)/14:1(9Z)/20:1(13Z)); CL(14:0/14:1(9Z)/14:1(9Z)/22:0); CL(14:0/14:1(9Z)/14:1(9Z)/22:1(11Z)); CL(14:0/14:1(9Z)/14:1(9Z)/22:1(9Z)); CL(14:0/14:1(9Z)/14:1(9Z)/24:0); CL(14:0/14:1(9Z)/14:1(9Z)/24:1(11Z)); CL(14:0/14:1(9Z)/14:1(9Z)/24:1(9Z)); CL(14:0/14:1(9Z)/14:1(9Z)/26:0); CL(14:0/14:1(9Z)/14:1(9Z)/26:1(11Z)); CL(14:0/14:1(9Z)/14:1(9Z)/26:1(9Z)); CL(14:0/14:1(9Z)/14:1(9Z)/28:0); CL(14:0/14:1(9Z)/14:1(9Z)/28:1(11Z)); CL(14:0/14:1(9Z)/14:1(9Z)/28:1(9Z)); CL(14:0/14:1(9Z)/14:1(9Z)/30:0); CL(14:0/14:1(9Z)/15:0/23:1(11Z)); CL(14:0/14:1(9Z)/15:0/23:1(9Z)); CL(14:0/14:1(9Z)/15:0/25:0); CL(14:0/14:1(9Z)/15:0/25:1(11Z)); CL(14:0/14:1(9Z)/15:0/25:1(9Z)); CL(14:0/14:1(9Z)/15:0/27:0); CL(14:0/14:1(9Z)/15:0/27:1(11Z)); CL(14:0/14:1(9Z)/15:0/27:1(9Z)); CL(14:0/14:1(9Z)/15:0/29:0); CL(14:0/14:1(9Z)/15:1(11Z)/23:1(11Z)); CL(14:0/14:1(9Z)/15:1(11Z)/23:1(9Z)); CL(14:0/14:1(9Z)/15:1(11Z)/25:0); CL(14:0/14:1(9Z)/15:1(11Z)/25:1(11Z)); CL(14:0/14:1(9Z)/15:1(11Z)/25:1(9Z)); CL(14:0/14:1(9Z)/15:1(11Z)/27:0); CL(14:0/14:1(9Z)/15:1(11Z)/27:1(11Z)); CL(14:0/14:1(9Z)/15:1(11Z)/27:1(9Z)); CL(14:0/14:1(9Z)/15:1(11Z)/29:0); CL(14:0/14:1(9Z)/15:1(9Z)/23:1(11Z)); CL(14:0/14:1(9Z)/15:1(9Z)/23:1(9Z)); CL(14:0/14:1(9Z)/15:1(9Z)/25:0); CL(14:0/14:1(9Z)/15:1(9Z)/25:1(11Z)); CL(14:0/14:1(9Z)/15:1(9Z)/25:1(9Z)); CL(14:0/14:1(9Z)/15:1(9Z)/27:0); CL(14:0/14:1(9Z)/15:1(9Z)/27:1(11Z)); CL(14:0/14:1(9Z)/15:1(9Z)/27:1(9Z)); CL(14:0/14:1(9Z)/15:1(9Z)/29:0); CL(14:0/14:1(9Z)/16:0/16:0); CL(14:0/14:1(9Z)/16:0/16:1(11Z)); CL(14:0/14:1(9Z)/16:0/16:1(9Z)); CL(14:0/14:1(9Z)/16:0/18:0); CL(14:0/14:1(9Z)/16:0/18:1(11Z)); CL(14:0/14:1(9Z)/16:0/18:1(9Z)); CL(14:0/14:1(9Z)/16:0/20:0); CL(14:0/14:1(9Z)/16:0/20:1(11Z)); CL(14:0/14:1(9Z)/16:0/20:1(13Z)); CL(14:0/14:1(9Z)/16:0/22:0); CL(14:0/14:1(9Z)/16:0/22:1(11Z)); CL(14:0/14:1(9Z)/16:0/22:1(9Z)); CL(14:0/14:1(9Z)/16:0/24:0); CL(14:0/14:1(9Z)/16:0/24:1(11Z)); CL(14:0/14:1(9Z)/16:0/24:1(9Z)); CL(14:0/14:1(9Z)/16:0/26:0); CL(14:0/14:1(9Z)/16:0/26:1(11Z)); CL(14:0/14:1(9Z)/16:0/26:1(9Z)); CL(14:0/14:1(9Z)/16:0/28:0); CL(14:0/14:1(9Z)/16:0/28:1(11Z)); CL(14:0/14:1(9Z)/16:0/28:1(9Z)); CL(14:0/14:1(9Z)/16:1(11Z)/16:1(11Z)); CL(14:0/14:1(9Z)/16:1(11Z)/16:1(9Z)); CL(14:0/14:1(9Z)/16:1(11Z)/18:0); CL(14:0/14:1(9Z)/16:1(11Z)/18:1(11Z)); CL(14:0/14:1(9Z)/16:1(11Z)/18:1(9Z)); CL(14:0/14:1(9Z)/16:1(11Z)/20:0); CL(14:0/14:1(9Z)/16:1(11Z)/20:1(11Z)); CL(14:0/14:1(9Z)/16:1(11Z)/20:1(13Z)); CL(14:0/14:1(9Z)/16:1(11Z)/22:0); CL(14:0/14:1(9Z)/16:1(11Z)/22:1(11Z)); CL(14:0/14:1(9Z)/16:1(11Z)/22:1(9Z)); CL(14:0/14:1(9Z)/16:1(11Z)/24:0); CL(14:0/14:1(9Z)/16:1(11Z)/24:1(11Z)); CL(14:0/14:1(9Z)/16:1(11Z)/24:1(9Z)); CL(14:0/14:1(9Z)/16:1(11Z)/26:0); CL(14:0/14:1(9Z)/16:1(11Z)/26:1(11Z)); CL(14:0/14:1(9Z)/16:1(11Z)/26:1(9Z)); CL(14:0/14:1(9Z)/16:1(11Z)/28:0); CL(14:0/14:1(9Z)/16:1(11Z)/28:1(11Z)); CL(14:0/14:1(9Z)/16:1(11Z)/28:1(9Z)); CL(14:0/14:1(9Z)/16:1(9Z)/16:1(11Z)); CL(14:0/14:1(9Z)/16:1(9Z)/16:1(9Z)); CL(14:0/14:1(9Z)/16:1(9Z)/18:0); CL(14:0/14:1(9Z)/16:1(9Z)/18:1(11Z)); CL(14:0/14:1(9Z)/16:1(9Z)/18:1(9Z)); CL(14:0/14:1(9Z)/16:1(9Z)/20:0); CL(14:0/14:1(9Z)/16:1(9Z)/20:1(11Z)); CL(14:0/14:1(9Z)/16:1(9Z)/20:1(13Z)); CL(14:0/14:1(9Z)/16:1(9Z)/22:0); CL(14:0/14:1(9Z)/16:1(9Z)/22:1(11Z)); CL(14:0/14:1(9Z)/16:1(9Z)/22:1(9Z)); CL(14:0/14:1(9Z)/16:1(9Z)/24:0); CL(14:0/14:1(9Z)/16:1(9Z)/24:1(11Z)); CL(14:0/14:1(9Z)/16:1(9Z)/24:1(9Z)); CL(14:0/14:1(9Z)/16:1(9Z)/26:0); CL(14:0/14:1(9Z)/16:1(9Z)/26:1(11Z)); CL(14:0/14:1(9Z)/16:1(9Z)/26:1(9Z)); CL(14:0/14:1(9Z)/16:1(9Z)/28:0); CL(14:0/14:1(9Z)/16:1(9Z)/28:1(11Z)); CL(14:0/14:1(9Z)/16:1(9Z)/28:1(9Z)); CL(14:0/14:1(9Z)/18:0/18:0); CL(14:0/14:1(9Z)/18:0/18:1(11Z)); CL(14:0/14:1(9Z)/18:0/18:1(9Z)); CL(14:0/14:1(9Z)/18:0/20:0); CL(14:0/14:1(9Z)/18:0/20:1(11Z)); CL(14:0/14:1(9Z)/18:0/20:1(13Z)); CL(14:0/14:1(9Z)/18:0/22:0); CL(14:0/14:1(9Z)/18:0/22:1(11Z)); CL(14:0/14:1(9Z)/18:0/22:1(9Z)); CL(14:0/14:1(9Z)/18:0/24:0); CL(14:0/14:1(9Z)/18:0/24:1(11Z)); CL(14:0/14:1(9Z)/18:0/24:1(9Z)); CL(14:0/14:1(9Z)/18:0/26:0); CL(14:0/14:1(9Z)/18:0/26:1(11Z)); CL(14:0/14:1(9Z)/18:0/26:1(9Z)); CL(14:0/14:1(9Z)/18:1(11Z)/18:1(11Z)); CL(14:0/14:1(9Z)/18:1(11Z)/18:1(9Z)); CL(14:0/14:1(9Z)/18:1(11Z)/20:0); CL(14:0/14:1(9Z)/18:1(11Z)/20:1(11Z)); CL(14:0/14:1(9Z)/18:1(11Z)/20:1(13Z)); CL(14:0/14:1(9Z)/18:1(11Z)/22:0); CL(14:0/14:1(9Z)/18:1(11Z)/22:1(11Z)); CL(14:0/14:1(9Z)/18:1(11Z)/22:1(9Z)); CL(14:0/14:1(9Z)/18:1(11Z)/24:0); CL(14:0/14:1(9Z)/18:1(11Z)/24:1(11Z)); CL(14:0/14:1(9Z)/18:1(11Z)/24:1(9Z)); CL(14:0/14:1(9Z)/18:1(11Z)/26:0); CL(14:0/14:1(9Z)/18:1(11Z)/26:1(11Z)); CL(14:0/14:1(9Z)/18:1(11Z)/26:1(9Z)); CL(14:0/14:1(9Z)/18:1(9Z)/18:1(11Z)); CL(14:0/14:1(9Z)/18:1(9Z)/18:1(9Z)); CL(14:0/14:1(9Z)/18:1(9Z)/20:0); CL(14:0/14:1(9Z)/18:1(9Z)/20:1(11Z)); CL(14:0/14:1(9Z)/18:1(9Z)/20:1(13Z)); CL(14:0/14:1(9Z)/18:1(9Z)/22:0); CL(14:0/14:1(9Z)/18:1(9Z)/22:1(11Z)); CL(14:0/14:1(9Z)/18:1(9Z)/22:1(9Z)); CL(14:0/14:1(9Z)/18:1(9Z)/24:0); CL(14:0/14:1(9Z)/18:1(9Z)/24:1(11Z)); CL(14:0/14:1(9Z)/18:1(9Z)/24:1(9Z)); CL(14:0/14:1(9Z)/18:1(9Z)/26:0); CL(14:0/14:1(9Z)/18:1(9Z)/26:1(11Z)); CL(14:0/14:1(9Z)/18:1(9Z)/26:1(9Z)); CL(14:0/14:1(9Z)/20:0/20:0); CL(14:0/14:1(9Z)/20:0/20:1(11Z)); CL(14:0/14:1(9Z)/20:0/20:1(13Z)); CL(14:0/14:1(9Z)/20:0/22:0); CL(14:0/14:1(9Z)/20:0/22:1(11Z)); CL(14:0/14:1(9Z)/20:0/22:1(9Z)); CL(14:0/14:1(9Z)/20:0/24:0); CL(14:0/14:1(9Z)/20:0/24:1(11Z)); CL(14:0/14:1(9Z)/20:0/24:1(9Z)); CL(14:0/14:1(9Z)/20:1(11Z)/20:1(11Z)); CL(14:0/14:1(9Z)/20:1(11Z)/20:1(13Z)); CL(14:0/14:1(9Z)/20:1(11Z)/22:0); CL(14:0/14:1(9Z)/20:1(11Z)/22:1(11Z)); CL(14:0/14:1(9Z)/20:1(11Z)/22:1(9Z)); CL(14:0/14:1(9Z)/20:1(11Z)/24:0); CL(14:0/14:1(9Z)/20:1(11Z)/24:1(11Z)); CL(14:0/14:1(9Z)/20:1(11Z)/24:1(9Z)); CL(14:0/14:1(9Z)/20:1(13Z)/20:1(11Z)); CL(14:0/14:1(9Z)/20:1(13Z)/20:1(13Z)); CL(14:0/14:1(9Z)/20:1(13Z)/22:0); CL(14:0/14:1(9Z)/20:1(13Z)/22:1(11Z)); CL(14:0/14:1(9Z)/20:1(13Z)/22:1(9Z)); CL(14:0/14:1(9Z)/20:1(13Z)/24:0); CL(14:0/14:1(9Z)/20:1(13Z)/24:1(11Z)); CL(14:0/14:1(9Z)/20:1(13Z)/24:1(9Z)); CL(14:0/14:1(9Z)/22:0/22:0); CL(14:0/14:1(9Z)/22:0/22:1(11Z)); CL(14:0/14:1(9Z)/22:0/22:1(9Z)); CL(14:0/14:1(9Z)/22:1(11Z)/22:1(11Z)); CL(14:0/14:1(9Z)/22:1(11Z)/22:1(9Z)); CL(14:0/14:1(9Z)/22:1(9Z)/22:1(11Z)); CL(14:0/14:1(9Z)/22:1(9Z)/22:1(9Z)); CL(14:0/15:0/14:0/15:0); CL(14:0/15:0/15:0/16:0); CL(14:0/15:0/15:0/16:1(11Z)); CL(14:0/15:0/15:0/16:1(9Z)); CL(14:0/15:0/15:0/18:0); CL(14:0/15:0/15:0/18:1(11Z)); CL(14:0/15:0/15:0/18:1(9Z)); CL(14:0/15:0/15:0/20:0); CL(14:0/15:0/15:0/20:1(11Z)); CL(14:0/15:0/15:0/20:1(13Z)); CL(14:0/15:0/15:0/22:0); CL(14:0/15:0/15:0/22:1(11Z)); CL(14:0/15:0/15:0/22:1(9Z)); CL(14:0/15:0/15:0/24:0); CL(14:0/15:0/15:0/24:1(11Z)); CL(14:0/15:0/15:0/24:1(9Z)); CL(14:0/15:0/15:0/26:0); CL(14:0/15:0/15:0/26:1(11Z)); CL(14:0/15:0/15:0/26:1(9Z)); CL(14:0/15:0/15:0/28:0); CL(14:0/15:0/15:0/28:1(11Z)); CL(14:0/15:0/15:0/28:1(9Z)); CL(14:0/15:0/15:1(11Z)/16:0); CL(14:0/15:0/15:1(11Z)/16:1(11Z)); CL(14:0/15:0/15:1(11Z)/16:1(9Z)); CL(14:0/15:0/15:1(11Z)/18:0); CL(14:0/15:0/15:1(11Z)/18:1(11Z)); CL(14:0/15:0/15:1(11Z)/18:1(9Z)); CL(14:0/15:0/15:1(11Z)/20:0); CL(14:0/15:0/15:1(11Z)/20:1(11Z)); CL(14:0/15:0/15:1(11Z)/20:1(13Z)); CL(14:0/15:0/15:1(11Z)/22:0); CL(14:0/15:0/15:1(11Z)/22:1(11Z)); CL(14:0/15:0/15:1(11Z)/22:1(9Z)); CL(14:0/15:0/15:1(11Z)/24:0); CL(14:0/15:0/15:1(11Z)/24:1(11Z)); CL(14:0/15:0/15:1(11Z)/24:1(9Z)); CL(14:0/15:0/15:1(11Z)/26:0); CL(14:0/15:0/15:1(11Z)/26:1(11Z)); CL(14:0/15:0/15:1(11Z)/26:1(9Z)); CL(14:0/15:0/15:1(11Z)/28:0); CL(14:0/15:0/15:1(11Z)/28:1(11Z)); CL(14:0/15:0/15:1(11Z)/28:1(9Z)); CL(14:0/15:0/15:1(9Z)/16:0); CL(14:0/15:0/15:1(9Z)/16:1(11Z)); CL(14:0/15:0/15:1(9Z)/16:1(9Z)); CL(14:0/15:0/15:1(9Z)/18:0); CL(14:0/15:0/15:1(9Z)/18:1(11Z)); CL(14:0/15:0/15:1(9Z)/18:1(9Z)); CL(14:0/15:0/15:1(9Z)/20:0); CL(14:0/15:0/15:1(9Z)/20:1(11Z)); CL(14:0/15:0/15:1(9Z)/20:1(13Z)); CL(14:0/15:0/15:1(9Z)/22:0); CL(14:0/15:0/15:1(9Z)/22:1(11Z)); CL(14:0/15:0/15:1(9Z)/22:1(9Z)); CL(14:0/15:0/15:1(9Z)/24:0); CL(14:0/15:0/15:1(9Z)/24:1(11Z)); CL(14:0/15:0/15:1(9Z)/24:1(9Z)); CL(14:0/15:0/15:1(9Z)/26:0); CL(14:0/15:0/15:1(9Z)/26:1(11Z)); CL(14:0/15:0/15:1(9Z)/26:1(9Z)); CL(14:0/15:0/15:1(9Z)/28:0); CL(14:0/15:0/15:1(9Z)/28:1(11Z)); CL(14:0/15:0/15:1(9Z)/28:1(9Z)); CL(14:0/15:0/16:0/23:1(11Z)); CL(14:0/15:0/16:0/23:1(9Z)); CL(14:0/15:0/16:0/25:0); CL(14:0/15:0/16:0/25:1(11Z)); CL(14:0/15:0/16:0/25:1(9Z)); CL(14:0/15:0/16:0/27:0); CL(14:0/15:0/16:0/27:1(11Z)); CL(14:0/15:0/16:0/27:1(9Z)); CL(14:0/15:0/16:1(11Z)/23:1(11Z)); CL(14:0/15:0/16:1(11Z)/23:1(9Z)); CL(14:0/15:0/16:1(11Z)/25:0); CL(14:0/15:0/16:1(11Z)/25:1(11Z)); CL(14:0/15:0/16:1(11Z)/25:1(9Z)); CL(14:0/15:0/16:1(11Z)/27:0); CL(14:0/15:0/16:1(11Z)/27:1(11Z)); CL(14:0/15:0/16:1(11Z)/27:1(9Z)); CL(14:0/15:0/16:1(9Z)/23:1(11Z)); CL(14:0/15:0/16:1(9Z)/23:1(9Z)); CL(14:0/15:0/16:1(9Z)/25:0); CL(14:0/15:0/16:1(9Z)/25:1(11Z)); CL(14:0/15:0/16:1(9Z)/25:1(9Z)); CL(14:0/15:0/16:1(9Z)/27:0); CL(14:0/15:0/16:1(9Z)/27:1(11Z)); CL(14:0/15:0/16:1(9Z)/27:1(9Z)); CL(14:0/15:0/18:0/23:1(11Z)); CL(14:0/15:0/18:0/23:1(9Z)); CL(14:0/15:0/18:0/25:0); CL(14:0/15:0/18:0/25:1(11Z)); CL(14:0/15:0/18:0/25:1(9Z)); CL(14:0/15:0/18:1(11Z)/23:1(11Z)); CL(14:0/15:0/18:1(11Z)/23:1(9Z)); CL(14:0/15:0/18:1(11Z)/25:0); CL(14:0/15:0/18:1(11Z)/25:1(11Z)); CL(14:0/15:0/18:1(11Z)/25:1(9Z)); CL(14:0/15:0/18:1(9Z)/23:1(11Z)); CL(14:0/15:0/18:1(9Z)/23:1(9Z)); CL(14:0/15:0/18:1(9Z)/25:0); CL(14:0/15:0/18:1(9Z)/25:1(11Z)); CL(14:0/15:0/18:1(9Z)/25:1(9Z)); CL(14:0/15:0/20:0/23:1(11Z)); CL(14:0/15:0/20:0/23:1(9Z)); CL(14:0/15:0/20:1(11Z)/23:1(11Z)); CL(14:0/15:0/20:1(11Z)/23:1(9Z)); CL(14:0/15:0/20:1(13Z)/23:1(11Z)); CL(14:0/15:0/20:1(13Z)/23:1(9Z)); CL(14:0/15:1(11Z)/15:1(11Z)/16:0); CL(14:0/15:1(11Z)/15:1(11Z)/16:1(11Z)); CL(14:0/15:1(11Z)/15:1(11Z)/16:1(9Z)); CL(14:0/15:1(11Z)/15:1(11Z)/18:0); CL(14:0/15:1(11Z)/15:1(11Z)/18:1(11Z)); CL(14:0/15:1(11Z)/15:1(11Z)/18:1(9Z)); CL(14:0/15:1(11Z)/15:1(11Z)/20:0); CL(14:0/15:1(11Z)/15:1(11Z)/20:1(11Z)); CL(14:0/15:1(11Z)/15:1(11Z)/20:1(13Z)); CL(14:0/15:1(11Z)/15:1(11Z)/22:0); CL(14:0/15:1(11Z)/15:1(11Z)/22:1(11Z)); CL(14:0/15:1(11Z)/15:1(11Z)/22:1(9Z)); CL(14:0/15:1(11Z)/15:1(11Z)/24:0); CL(14:0/15:1(11Z)/15:1(11Z)/24:1(11Z)); CL(14:0/15:1(11Z)/15:1(11Z)/24:1(9Z)); CL(14:0/15:1(11Z)/15:1(11Z)/26:0); CL(14:0/15:1(11Z)/15:1(11Z)/26:1(11Z)); CL(14:0/15:1(11Z)/15:1(11Z)/26:1(9Z)); CL(14:0/15:1(11Z)/15:1(11Z)/28:0); CL(14:0/15:1(11Z)/15:1(11Z)/28:1(11Z)); CL(14:0/15:1(11Z)/15:1(11Z)/28:1(9Z)); CL(14:0/15:1(11Z)/15:1(9Z)/16:0); CL(14:0/15:1(11Z)/15:1(9Z)/16:1(11Z)); CL(14:0/15:1(11Z)/15:1(9Z)/16:1(9Z)); CL(14:0/15:1(11Z)/15:1(9Z)/18:0); CL(14:0/15:1(11Z)/15:1(9Z)/18:1(11Z)); CL(14:0/15:1(11Z)/15:1(9Z)/18:1(9Z)); CL(14:0/15:1(11Z)/15:1(9Z)/20:0); CL(14:0/15:1(11Z)/15:1(9Z)/20:1(11Z)); CL(14:0/15:1(11Z)/15:1(9Z)/20:1(13Z)); CL(14:0/15:1(11Z)/15:1(9Z)/22:0); CL(14:0/15:1(11Z)/15:1(9Z)/22:1(11Z)); CL(14:0/15:1(11Z)/15:1(9Z)/22:1(9Z)); CL(14:0/15:1(11Z)/15:1(9Z)/24:0); CL(14:0/15:1(11Z)/15:1(9Z)/24:1(11Z)); CL(14:0/15:1(11Z)/15:1(9Z)/24:1(9Z)); CL(14:0/15:1(11Z)/15:1(9Z)/26:0); CL(14:0/15:1(11Z)/15:1(9Z)/26:1(11Z)); CL(14:0/15:1(11Z)/15:1(9Z)/26:1(9Z)); CL(14:0/15:1(11Z)/15:1(9Z)/28:0); CL(14:0/15:1(11Z)/15:1(9Z)/28:1(11Z)); CL(14:0/15:1(11Z)/15:1(9Z)/28:1(9Z)); CL(14:0/15:1(11Z)/16:0/23:1(11Z)); CL(14:0/15:1(11Z)/16:0/23:1(9Z)); CL(14:0/15:1(11Z)/16:0/25:0); CL(14:0/15:1(11Z)/16:0/25:1(11Z)); CL(14:0/15:1(11Z)/16:0/25:1(9Z)); CL(14:0/15:1(11Z)/16:0/27:0); CL(14:0/15:1(11Z)/16:0/27:1(11Z)); CL(14:0/15:1(11Z)/16:0/27:1(9Z)); CL(14:0/15:1(11Z)/16:1(11Z)/23:1(11Z)); CL(14:0/15:1(11Z)/16:1(11Z)/23:1(9Z)); CL(14:0/15:1(11Z)/16:1(11Z)/25:0); CL(14:0/15:1(11Z)/16:1(11Z)/25:1(11Z)); CL(14:0/15:1(11Z)/16:1(11Z)/25:1(9Z)); CL(14:0/15:1(11Z)/16:1(11Z)/27:0); CL(14:0/15:1(11Z)/16:1(11Z)/27:1(11Z)); CL(14:0/15:1(11Z)/16:1(11Z)/27:1(9Z)); CL(14:0/15:1(11Z)/16:1(9Z)/23:1(11Z)); CL(14:0/15:1(11Z)/16:1(9Z)/23:1(9Z)); CL(14:0/15:1(11Z)/16:1(9Z)/25:0); CL(14:0/15:1(11Z)/16:1(9Z)/25:1(11Z)); CL(14:0/15:1(11Z)/16:1(9Z)/25:1(9Z)); CL(14:0/15:1(11Z)/16:1(9Z)/27:0); CL(14:0/15:1(11Z)/16:1(9Z)/27:1(11Z)); CL(14:0/15:1(11Z)/16:1(9Z)/27:1(9Z)); CL(14:0/15:1(11Z)/18:0/23:1(11Z)); CL(14:0/15:1(11Z)/18:0/23:1(9Z)); CL(14:0/15:1(11Z)/18:0/25:0); CL(14:0/15:1(11Z)/18:0/25:1(11Z)); CL(14:0/15:1(11Z)/18:0/25:1(9Z)); CL(14:0/15:1(11Z)/18:1(11Z)/23:1(11Z)); CL(14:0/15:1(11Z)/18:1(11Z)/23:1(9Z)); CL(14:0/15:1(11Z)/18:1(11Z)/25:0); CL(14:0/15:1(11Z)/18:1(11Z)/25:1(11Z)); CL(14:0/15:1(11Z)/18:1(11Z)/25:1(9Z)); CL(14:0/15:1(11Z)/18:1(9Z)/23:1(11Z)); CL(14:0/15:1(11Z)/18:1(9Z)/23:1(9Z)); CL(14:0/15:1(11Z)/18:1(9Z)/25:0); CL(14:0/15:1(11Z)/18:1(9Z)/25:1(11Z)); CL(14:0/15:1(11Z)/18:1(9Z)/25:1(9Z)); CL(14:0/15:1(11Z)/20:0/23:1(11Z)); CL(14:0/15:1(11Z)/20:0/23:1(9Z)); CL(14:0/15:1(11Z)/20:1(11Z)/23:1(11Z)); CL(14:0/15:1(11Z)/20:1(11Z)/23:1(9Z)); CL(14:0/15:1(11Z)/20:1(13Z)/23:1(11Z)); CL(14:0/15:1(11Z)/20:1(13Z)/23:1(9Z)); CL(14:0/15:1(9Z)/15:1(11Z)/16:0); CL(14:0/15:1(9Z)/15:1(11Z)/16:1(11Z)); CL(14:0/15:1(9Z)/15:1(11Z)/16:1(9Z)); CL(14:0/15:1(9Z)/15:1(11Z)/18:0); CL(14:0/15:1(9Z)/15:1(11Z)/18:1(11Z)); CL(14:0/15:1(9Z)/15:1(11Z)/18:1(9Z)); CL(14:0/15:1(9Z)/15:1(11Z)/20:0); CL(14:0/15:1(9Z)/15:1(11Z)/20:1(11Z)); CL(14:0/15:1(9Z)/15:1(11Z)/20:1(13Z)); CL(14:0/15:1(9Z)/15:1(11Z)/22:0); CL(14:0/15:1(9Z)/15:1(11Z)/22:1(11Z)); CL(14:0/15:1(9Z)/15:1(11Z)/22:1(9Z)); CL(14:0/15:1(9Z)/15:1(11Z)/24:0); CL(14:0/15:1(9Z)/15:1(11Z)/24:1(11Z)); CL(14:0/15:1(9Z)/15:1(11Z)/24:1(9Z)); CL(14:0/15:1(9Z)/15:1(11Z)/26:0); CL(14:0/15:1(9Z)/15:1(11Z)/26:1(11Z)); CL(14:0/15:1(9Z)/15:1(11Z)/26:1(9Z)); CL(14:0/15:1(9Z)/15:1(11Z)/28:0); CL(14:0/15:1(9Z)/15:1(11Z)/28:1(11Z)); CL(14:0/15:1(9Z)/15:1(11Z)/28:1(9Z)); CL(14:0/15:1(9Z)/15:1(9Z)/16:0); CL(14:0/15:1(9Z)/15:1(9Z)/16:1(11Z)); CL(14:0/15:1(9Z)/15:1(9Z)/16:1(9Z)); CL(14:0/15:1(9Z)/15:1(9Z)/18:0); CL(14:0/15:1(9Z)/15:1(9Z)/18:1(11Z)); CL(14:0/15:1(9Z)/15:1(9Z)/18:1(9Z)); CL(14:0/15:1(9Z)/15:1(9Z)/20:0); CL(14:0/15:1(9Z)/15:1(9Z)/20:1(11Z)); CL(14:0/15:1(9Z)/15:1(9Z)/20:1(13Z)); CL(14:0/15:1(9Z)/15:1(9Z)/22:0); CL(14:0/15:1(9Z)/15:1(9Z)/22:1(11Z)); CL(14:0/15:1(9Z)/15:1(9Z)/22:1(9Z)); CL(14:0/15:1(9Z)/15:1(9Z)/24:0); CL(14:0/15:1(9Z)/15:1(9Z)/24:1(11Z)); CL(14:0/15:1(9Z)/15:1(9Z)/24:1(9Z)); CL(14:0/15:1(9Z)/15:1(9Z)/26:0); CL(14:0/15:1(9Z)/15:1(9Z)/26:1(11Z)); CL(14:0/15:1(9Z)/15:1(9Z)/26:1(9Z)); CL(14:0/15:1(9Z)/15:1(9Z)/28:0); CL(14:0/15:1(9Z)/15:1(9Z)/28:1(11Z)); CL(14:0/15:1(9Z)/15:1(9Z)/28:1(9Z)); CL(14:0/15:1(9Z)/16:0/23:1(11Z)); CL(14:0/15:1(9Z)/16:0/23:1(9Z)); CL(14:0/15:1(9Z)/16:0/25:0); CL(14:0/15:1(9Z)/16:0/25:1(11Z)); CL(14:0/15:1(9Z)/16:0/25:1(9Z)); CL(14:0/15:1(9Z)/16:0/27:0); CL(14:0/15:1(9Z)/16:0/27:1(11Z)); CL(14:0/15:1(9Z)/16:0/27:1(9Z)); CL(14:0/15:1(9Z)/16:1(11Z)/23:1(11Z)); CL(14:0/15:1(9Z)/16:1(11Z)/23:1(9Z)); CL(14:0/15:1(9Z)/16:1(11Z)/25:0); CL(14:0/15:1(9Z)/16:1(11Z)/25:1(11Z)); CL(14:0/15:1(9Z)/16:1(11Z)/25:1(9Z)); CL(14:0/15:1(9Z)/16:1(11Z)/27:0); CL(14:0/15:1(9Z)/16:1(11Z)/27:1(11Z)); CL(14:0/15:1(9Z)/16:1(11Z)/27:1(9Z)); CL(14:0/15:1(9Z)/16:1(9Z)/23:1(11Z)); CL(14:0/15:1(9Z)/16:1(9Z)/23:1(9Z)); CL(14:0/15:1(9Z)/16:1(9Z)/25:0); CL(14:0/15:1(9Z)/16:1(9Z)/25:1(11Z)); CL(14:0/15:1(9Z)/16:1(9Z)/25:1(9Z)); CL(14:0/15:1(9Z)/16:1(9Z)/27:0); CL(14:0/15:1(9Z)/16:1(9Z)/27:1(11Z)); CL(14:0/15:1(9Z)/16:1(9Z)/27:1(9Z)); CL(14:0/15:1(9Z)/18:0/23:1(11Z)); CL(14:0/15:1(9Z)/18:0/23:1(9Z)); CL(14:0/15:1(9Z)/18:0/25:0); CL(14:0/15:1(9Z)/18:0/25:1(11Z)); CL(14:0/15:1(9Z)/18:0/25:1(9Z)); CL(14:0/15:1(9Z)/18:1(11Z)/23:1(11Z)); CL(14:0/15:1(9Z)/18:1(11Z)/23:1(9Z)); CL(14:0/15:1(9Z)/18:1(11Z)/25:0); CL(14:0/15:1(9Z)/18:1(11Z)/25:1(11Z)); CL(14:0/15:1(9Z)/18:1(11Z)/25:1(9Z)); CL(14:0/15:1(9Z)/18:1(9Z)/23:1(11Z)); CL(14:0/15:1(9Z)/18:1(9Z)/23:1(9Z)); CL(14:0/15:1(9Z)/18:1(9Z)/25:0); CL(14:0/15:1(9Z)/18:1(9Z)/25:1(11Z)); CL(14:0/15:1(9Z)/18:1(9Z)/25:1(9Z)); CL(14:0/15:1(9Z)/20:0/23:1(11Z)); CL(14:0/15:1(9Z)/20:0/23:1(9Z)); CL(14:0/15:1(9Z)/20:1(11Z)/23:1(11Z)); CL(14:0/15:1(9Z)/20:1(11Z)/23:1(9Z)); CL(14:0/15:1(9Z)/20:1(13Z)/23:1(11Z)); CL(14:0/15:1(9Z)/20:1(13Z)/23:1(9Z)); CL(14:0/16:0/14:0/16:0); CL(14:0/16:0/16:0/16:0); CL(14:0/16:0/16:0/16:1(11Z)); CL(14:0/16:0/16:0/16:1(9Z)); CL(14:0/16:0/16:0/18:0); CL(14:0/16:0/16:0/18:1(11Z)); CL(14:0/16:0/16:0/18:1(9Z)); CL(14:0/16:0/16:0/20:0); CL(14:0/16:0/16:0/20:1(11Z)); CL(14:0/16:0/16:0/20:1(13Z)); CL(14:0/16:0/16:0/22:0); CL(14:0/16:0/16:0/22:1(11Z)); CL(14:0/16:0/16:0/22:1(9Z)); CL(14:0/16:0/16:0/24:0); CL(14:0/16:0/16:0/24:1(11Z)); CL(14:0/16:0/16:0/24:1(9Z)); CL(14:0/16:0/16:0/26:0); CL(14:0/16:0/16:0/26:1(11Z)); CL(14:0/16:0/16:0/26:1(9Z)); CL(14:0/16:0/16:1(11Z)/16:1(11Z)); CL(14:0/16:0/16:1(11Z)/16:1(9Z)); CL(14:0/16:0/16:1(11Z)/18:0); CL(14:0/16:0/16:1(11Z)/18:1(11Z)); CL(14:0/16:0/16:1(11Z)/18:1(9Z)); CL(14:0/16:0/16:1(11Z)/20:0); CL(14:0/16:0/16:1(11Z)/20:1(11Z)); CL(14:0/16:0/16:1(11Z)/20:1(13Z)); CL(14:0/16:0/16:1(11Z)/22:0); CL(14:0/16:0/16:1(11Z)/22:1(11Z)); CL(14:0/16:0/16:1(11Z)/22:1(9Z)); CL(14:0/16:0/16:1(11Z)/24:0); CL(14:0/16:0/16:1(11Z)/24:1(11Z)); CL(14:0/16:0/16:1(11Z)/24:1(9Z)); CL(14:0/16:0/16:1(11Z)/26:0); CL(14:0/16:0/16:1(11Z)/26:1(11Z)); CL(14:0/16:0/16:1(11Z)/26:1(9Z)); CL(14:0/16:0/16:1(9Z)/16:1(11Z)); CL(14:0/16:0/16:1(9Z)/16:1(9Z)); CL(14:0/16:0/16:1(9Z)/18:0); CL(14:0/16:0/16:1(9Z)/18:1(11Z)); CL(14:0/16:0/16:1(9Z)/18:1(9Z)); CL(14:0/16:0/16:1(9Z)/20:0); CL(14:0/16:0/16:1(9Z)/20:1(11Z)); CL(14:0/16:0/16:1(9Z)/20:1(13Z)); CL(14:0/16:0/16:1(9Z)/22:0); CL(14:0/16:0/16:1(9Z)/22:1(11Z)); CL(14:0/16:0/16:1(9Z)/22:1(9Z)); CL(14:0/16:0/16:1(9Z)/24:0); CL(14:0/16:0/16:1(9Z)/24:1(11Z)); CL(14:0/16:0/16:1(9Z)/24:1(9Z)); CL(14:0/16:0/16:1(9Z)/26:0); CL(14:0/16:0/16:1(9Z)/26:1(11Z)); CL(14:0/16:0/16:1(9Z)/26:1(9Z)); CL(14:0/16:0/18:0/18:0); CL(14:0/16:0/18:0/18:1(11Z)); CL(14:0/16:0/18:0/18:1(9Z)); CL(14:0/16:0/18:0/20:0); CL(14:0/16:0/18:0/20:1(11Z)); CL(14:0/16:0/18:0/20:1(13Z)); CL(14:0/16:0/18:0/22:0); CL(14:0/16:0/18:0/22:1(11Z)); CL(14:0/16:0/18:0/22:1(9Z)); CL(14:0/16:0/18:0/24:0); CL(14:0/16:0/18:0/24:1(11Z)); CL(14:0/16:0/18:0/24:1(9Z)); CL(14:0/16:0/18:1(11Z)/18:1(11Z)); CL(14:0/16:0/18:1(11Z)/18:1(9Z)); CL(14:0/16:0/18:1(11Z)/20:0); CL(14:0/16:0/18:1(11Z)/20:1(11Z)); CL(14:0/16:0/18:1(11Z)/20:1(13Z)); CL(14:0/16:0/18:1(11Z)/22:0); CL(14:0/16:0/18:1(11Z)/22:1(11Z)); CL(14:0/16:0/18:1(11Z)/22:1(9Z)); CL(14:0/16:0/18:1(11Z)/24:0); CL(14:0/16:0/18:1(11Z)/24:1(11Z)); CL(14:0/16:0/18:1(11Z)/24:1(9Z)); CL(14:0/16:0/18:1(9Z)/18:1(11Z)); CL(14:0/16:0/18:1(9Z)/18:1(9Z)); CL(14:0/16:0/18:1(9Z)/20:0); CL(14:0/16:0/18:1(9Z)/20:1(11Z)); CL(14:0/16:0/18:1(9Z)/20:1(13Z)); CL(14:0/16:0/18:1(9Z)/22:0); CL(14:0/16:0/18:1(9Z)/22:1(11Z)); CL(14:0/16:0/18:1(9Z)/22:1(9Z)); CL(14:0/16:0/18:1(9Z)/24:0); CL(14:0/16:0/18:1(9Z)/24:1(11Z)); CL(14:0/16:0/18:1(9Z)/24:1(9Z)); CL(14:0/16:0/20:0/20:0); CL(14:0/16:0/20:0/20:1(11Z)); CL(14:0/16:0/20:0/20:1(13Z)); CL(14:0/16:0/20:0/22:0); CL(14:0/16:0/20:0/22:1(11Z)); CL(14:0/16:0/20:0/22:1(9Z)); CL(14:0/16:0/20:1(11Z)/20:1(11Z)); CL(14:0/16:0/20:1(11Z)/20:1(13Z)); CL(14:0/16:0/20:1(11Z)/22:0); CL(14:0/16:0/20:1(11Z)/22:1(11Z)); CL(14:0/16:0/20:1(11Z)/22:1(9Z)); CL(14:0/16:0/20:1(13Z)/20:1(11Z)); CL(14:0/16:0/20:1(13Z)/20:1(13Z)); CL(14:0/16:0/20:1(13Z)/22:0); CL(14:0/16:0/20:1(13Z)/22:1(11Z)); CL(14:0/16:0/20:1(13Z)/22:1(9Z)); CL(14:0/16:1(11Z)/14:0/16:1(11Z)); CL(14:0/16:1(11Z)/14:0/16:1(9Z)); CL(14:0/16:1(11Z)/16:1(11Z)/16:1(11Z)); CL(14:0/16:1(11Z)/16:1(11Z)/16:1(9Z)); CL(14:0/16:1(11Z)/16:1(11Z)/18:0); CL(14:0/16:1(11Z)/16:1(11Z)/18:1(11Z)); CL(14:0/16:1(11Z)/16:1(11Z)/18:1(9Z)); CL(14:0/16:1(11Z)/16:1(11Z)/20:0); CL(14:0/16:1(11Z)/16:1(11Z)/20:1(11Z)); CL(14:0/16:1(11Z)/16:1(11Z)/20:1(13Z)); CL(14:0/16:1(11Z)/16:1(11Z)/22:0); CL(14:0/16:1(11Z)/16:1(11Z)/22:1(11Z)); CL(14:0/16:1(11Z)/16:1(11Z)/22:1(9Z)); CL(14:0/16:1(11Z)/16:1(11Z)/24:0); CL(14:0/16:1(11Z)/16:1(11Z)/24:1(11Z)); CL(14:0/16:1(11Z)/16:1(11Z)/24:1(9Z)); CL(14:0/16:1(11Z)/16:1(11Z)/26:0); CL(14:0/16:1(11Z)/16:1(11Z)/26:1(11Z)); CL(14:0/16:1(11Z)/16:1(11Z)/26:1(9Z)); CL(14:0/16:1(11Z)/16:1(9Z)/16:1(11Z)); CL(14:0/16:1(11Z)/16:1(9Z)/16:1(9Z)); CL(14:0/16:1(11Z)/16:1(9Z)/18:0); CL(14:0/16:1(11Z)/16:1(9Z)/18:1(11Z)); CL(14:0/16:1(11Z)/16:1(9Z)/18:1(9Z)); CL(14:0/16:1(11Z)/16:1(9Z)/20:0); CL(14:0/16:1(11Z)/16:1(9Z)/20:1(11Z)); CL(14:0/16:1(11Z)/16:1(9Z)/20:1(13Z)); CL(14:0/16:1(11Z)/16:1(9Z)/22:0); CL(14:0/16:1(11Z)/16:1(9Z)/22:1(11Z)); CL(14:0/16:1(11Z)/16:1(9Z)/22:1(9Z)); CL(14:0/16:1(11Z)/16:1(9Z)/24:0); CL(14:0/16:1(11Z)/16:1(9Z)/24:1(11Z)); CL(14:0/16:1(11Z)/16:1(9Z)/24:1(9Z)); CL(14:0/16:1(11Z)/16:1(9Z)/26:0); CL(14:0/16:1(11Z)/16:1(9Z)/26:1(11Z)); CL(14:0/16:1(11Z)/16:1(9Z)/26:1(9Z)); CL(14:0/16:1(11Z)/18:0/18:0); CL(14:0/16:1(11Z)/18:0/18:1(11Z)); CL(14:0/16:1(11Z)/18:0/18:1(9Z)); CL(14:0/16:1(11Z)/18:0/20:0); CL(14:0/16:1(11Z)/18:0/20:1(11Z)); CL(14:0/16:1(11Z)/18:0/20:1(13Z)); CL(14:0/16:1(11Z)/18:0/22:0); CL(14:0/16:1(11Z)/18:0/22:1(11Z)); CL(14:0/16:1(11Z)/18:0/22:1(9Z)); CL(14:0/16:1(11Z)/18:0/24:0); CL(14:0/16:1(11Z)/18:0/24:1(11Z)); CL(14:0/16:1(11Z)/18:0/24:1(9Z)); CL(14:0/16:1(11Z)/18:1(11Z)/18:1(11Z)); CL(14:0/16:1(11Z)/18:1(11Z)/18:1(9Z)); CL(14:0/16:1(11Z)/18:1(11Z)/20:0); CL(14:0/16:1(11Z)/18:1(11Z)/20:1(11Z)); CL(14:0/16:1(11Z)/18:1(11Z)/20:1(13Z)); CL(14:0/16:1(11Z)/18:1(11Z)/22:0); CL(14:0/16:1(11Z)/18:1(11Z)/22:1(11Z)); CL(14:0/16:1(11Z)/18:1(11Z)/22:1(9Z)); CL(14:0/16:1(11Z)/18:1(11Z)/24:0); CL(14:0/16:1(11Z)/18:1(11Z)/24:1(11Z)); CL(14:0/16:1(11Z)/18:1(11Z)/24:1(9Z)); CL(14:0/16:1(11Z)/18:1(9Z)/18:1(11Z)); CL(14:0/16:1(11Z)/18:1(9Z)/18:1(9Z)); CL(14:0/16:1(11Z)/18:1(9Z)/20:0); CL(14:0/16:1(11Z)/18:1(9Z)/20:1(11Z)); CL(14:0/16:1(11Z)/18:1(9Z)/20:1(13Z)); CL(14:0/16:1(11Z)/18:1(9Z)/22:0); CL(14:0/16:1(11Z)/18:1(9Z)/22:1(11Z)); CL(14:0/16:1(11Z)/18:1(9Z)/22:1(9Z)); CL(14:0/16:1(11Z)/18:1(9Z)/24:0)